exodeoxyribonuclease V alpha chain (recD, PA4283)

Organism: Pseudomonas aeruginosa PAO1
Location: Cytoplasmic
Specific function: exodeoxyribonuclease V activity, helicase activity, single-stranded DNA-dependent ATPase activity, endonuclease activity, ATP binding